PROCR
Organism: Homo sapiens
Identifier: Q9UNN8
Protein name: Endothelial protein C receptor

Regulation collected from pathway and interaction resources:
- PROC (Vitamin K-dependent protein C) activates PROCR [CellChatDB, CellPhoneDB, CellTalkDB, Fantom5, HINT, HPMR, HPRD, Ramilowski2015, SPIKE, STRING, Wang, connectomeDB2020, iTALK; PMID 11099506, 10681521, 7929370, 12034704, 23454357, 16189514]
- APC (Adenomatous polyposis coli protein) acts on PROCR [Cellinker, DIP; PMID 17299037, 21438119, 19116273]
- PROC acts on PROCR [Ramilowski2015; PMID 10681521, 11099506, 7929370]
- PF4 (Platelet factor 4) activates PROCR [CellTalkDB, EMBRACE, Fantom5, HPMR, Ramilowski2015, Wang, connectomeDB2020, iTALK; PMID 9395524]
- PF4V1 (Platelet factor 4 variant) acts on PROCR [EMBRACE, Ramilowski2015; PMID 9395524]
- Signalling regulators without a cited paper, each activates PROCR: SLC52A2, YBX1 [Wang]
- Binding partners, no direction known: DMTN [HPRD, SPIKE; PMID 16169070]

Intercellular roles and location: adhesion, cell adhesion, cell surface, extracellular, intracellular, plasma membrane, plasma membrane transmembrane, receptor, transmembrane